MACF1 (microtubule-actin crosslinking factor 1)
Signalling relations curated in SPIKE. Organism: Homo sapiens.

Interacts with: EXOC1 (Y2H) [PMID 17043677, 17145710]; ATF7IP (Y2H) [PMID 15231748]; PLXND1 (Y2H) [PMID 17145710]; APC (Y2H) [PMID 20936779]; MAPK9 (Y2H) [PMID 20936779]; JUN (Y2H) [PMID 20936779]; CNTNAP4 (Y2H) [PMID 17145710]; NRXN1 (Y2H) [PMID 17145710]; NRXN2 (Y2H) [PMID 17145710]; DISC1 (Y2H) [PMID 17043677, 17145710]; SAP18 (Y2H) [PMID 17145710, 17353931]; NRCAM (Y2H) [PMID 17145710]; CNTNAP2 (Y2H) [PMID 17145710]; DTNBP1 (Y2H) [PMID 17043677, 17145710]; MPG (Y2H) [PMID 17145710, 17353931]; SKIL (Y2H) [PMID 15231748]